Reaction: 2 diphosphate + (14E,18E)-lycopadiene + NADP(+) = H(+) + NADPH + 2 phytyl diphosphate
Mass and charge balanced.

The same reaction in each source database:
- MetaCyc: 2 phytyl diphosphate + NADPH + H+ => (14E,18E)-lycopadiene + NADP+ + 2 diphosphate
- Rhea: 2 phytyl diphosphate + NADPH + H(+) = (14E,18E)-lycopadiene + 2 diphosphate + NADP(+)
- ModelSEED: NADPH + 2 Phytyl diphosphate = NADP + 2 PPi + H+ + (6R,10R,14E,18E,23R,27R)-2,6,10-octamethyldotriaconta-14,18-diene

Names: lycopaoctaene synthase
EC numbers: 2.5.1.148 (lycopaoctaene synthase); 2.5.1.ca
Source identifiers: MetaCyc RXN-19165, Rhea 58184, ModelSEED rxn40645
MetaNetX MNXR171059
